Organism: Homo sapiens

Regulation collected from pathway and interaction resources:
CDK9 (Cyclin-dependent kinase 9) acts on [this gene product] [HINT, HPRD, PhosphoPoint; PMID 11282025, 11884399]
FOXP3 (Forkhead box protein P3) regulates transcription of [this gene product] [HTRIdb; PMID 20554955]
TRIM28 (Transcription intermediary factor 1-beta) regulates transcription of [this gene product] [PAZAR; PMID 17542650]

Intercellular roles and location: intracellular, transmembrane, transmembrane predicted

Target: ZMYM6
Identifier: O95789
Protein name: Zinc finger MYM-type protein 6